coptisine biosynthesis

Organisms with evidence: Papaver somniferum, Thalictrum flavum subsp. glaucum, Eschscholzia californica, Argemone mexicana, Coptis japonica
Source: MetaCyc

Reactions in order:
1. oxygen + (S)-reticuline => H+ + hydrogen peroxide + (S)-scoulerine (EC 1.21.3.3; RETICULINE-OXIDASE-RXN)
   enzyme: reticuline oxidase [Papaver somniferum], encoded by BBE1 (P93479); cofactors: FAD
   enzyme: (S)-reticuline oxidase [Thalictrum flavum], encoded by BBE (Q5C9L3); cofactors: FAD
   enzyme: (S)-reticuline oxidase, gene not recorded (protein berberine bridge enzyme); cofactors: FAD; inhibited by (S)-norreticuline, jatrorrhizine, (S)-scoulerine, diethyldithiocarbamate, o-phenanthroline, (S)-coreximine, EDTA, berberine
   enzyme: (S)-reticuline oxidase [Eschscholzia californica], encoded by BBE (P30986); cofactors: FAD
2. (S)-scoulerine + oxygen + a reduced [NADPH-hemoprotein reductase] => (S)-cheilanthifoline + 2 H2O + an oxidized [NADPH-hemoprotein reductase] (EC 1.14.19.65; 1.14.21.2-RXN)
   enzyme: (S)-chelanthifoline synthase [Eschscholzia californica], encoded by CYP719A5 (B5UAQ8)
   enzyme: (S)- cheilanthifoline synthase [Argemone mexicana], encoded by CYP719A14 (B1NF20)
3. (S)-cheilanthifoline + oxygen + a reduced [NADPH-hemoprotein reductase] => (S)-stylopine + 2 H2O + an oxidized [NADPH-hemoprotein reductase] (EC 1.14.19.64; 1.1.3.32-RXN)
   enzyme: (S)-stylopine synthase [Argemone mexicana], encoded by CYP719A13 (B1NF19)
   enzyme: stylopine synthase, gene not recorded
   enzyme: (S)-stylopine synthase, gene not recorded
   enzyme: stylopine synthase [Eschscholzia californica], encoded by CYP719A2, CYP719A3
4. (S)-stylopine + 2 oxygen + H+ => coptisine + 2 hydrogen peroxide (EC 1.3.3.8; RXN-20166)
   enzyme: (S)-stylopine oxidase, gene not recorded (protein (S)-canadine oxidase); cofactors: FAD
   enzyme: (S)-stylopine oxidase [Coptis japonica], encoded by THBO

Genes (8): BBE1, BBE, CYP719A5, CYP719A14, CYP719A13, CYP719A2, CYP719A3, THBO

Identifier: PWY-8030
Pathway class: Isoquinoline and Benzylisoquinoline Alkaloid Biosynthesis
Linked pathways: (S)-reticuline -> (S)-reticuline biosynthesis I
Expected taxonomic range: Viridiplantae
Expected taxonomic range: Viridiplantae
